Adropin-GPR19 axis regulating energy homeostasis (Human)
GO-CAM causal activity model. Organism: Homo sapiens.

Activities:
1. hormone activity, enabled by ENHO [direct assay: PMID 19041763]
   occurs in: extracellular region [PMID 39991732]
   part of: energy homeostasis [PMID 40076990]
   directly positively regulates (+) step 2 (GPR19 G protein-coupled receptor activity) [direct assay: PMID 19041763]

2. G protein-coupled receptor activity, enabled by GPR19 [direct assay: PMID 37923782]
   occurs in: plasma membrane [PMID 37923782]
   part of: G protein-coupled receptor signaling pathway [PMID 37923782]
   indirectly positively regulates (+) step 3 (MAPK3 MAP kinase activity) [direct assay: PMID 37923782]

3. MAP kinase activity, enabled by MAPK3 [direct assay: PMID 8388392]
   occurs in: cytoplasm [GO_REF:0000024]
   part of: MAPK cascade [PMID 20018936]
   indirectly negatively regulates (-) step 4 (PDK4 protein kinase activity) [direct assay: PMID 8388392]

4. protein kinase activity, enabled by PDK4 [direct assay: PMID 18658136]
   input: PDHA1 [PMID 11486000]
   occurs in: mitochondrion [PMID 34800366]
   part of: glucose homeostasis [GO_REF:0000024]
   directly negatively regulates (-) step 5 (PDHA1 pyruvate dehydrogenase (acetyl-transferring) activity) [direct assay: PMID 18658136]

5. pyruvate dehydrogenase (acetyl-transferring) activity, enabled by PDHA1 [direct assay: PMID 19081061]
   occurs in: mitochondrion [GO_REF:0000024]
   part of: glucose metabolic process [GO_REF:0000043]

Gene products: ENHO, GPR19, MAPK3, PDHA1, PDK4